Text mining of the figure suggests these Homo sapiens genes: CP, VEGFA, PRL, GAL, FSHB, IL2, ESR1, TRH, LAMA1, POMC, GHRH, CGA, LHX3, HAPLN1, LHB, CPE, VIP, EGR1, NCOA1, IGF2, PRKCA

Caption: The red or green coloring represents down- or up-regulation, respectively, whereas no color indicates the molecule was added from the Ingenuity Knowledge Base (Ingenuity Pathway, Ingenuity Systems, Inc., Redwood City, CA). The intensity of the node color (light to dark) proportionally indicates the degree of differential expression. Straight lines represent binding only, whereas arrowheads symbolize action-on. A crosshead bar signifies inhibition. Labels of interaction or relationship: A = Activation, CP = Canonical Pathway, E = Expression (includes metabolism or synthesis for chemicals), I = Inhibition, LO = Localization. The number in parenthesis for each interaction indicates the number of published references in the Ingenuity Knowledge Base that support the particular interaction.
Paper: Pituitary genomic expression profiles of steers are altered by grazing of high vs. low endophyte-infected tall fescue forages. Qing Li, et al. PLoS One. 2017;12(9):e0184612. PMC5597216, F1
Pathway figure: Pituitary genomic expression profiles of steers are altered by grazing of high vs. low endophyte-infected tall fescue forages
